EC 1.3.1.33: protochlorophyllide reductase (BRENDA) (part 4 of 6)

Protein in Nicotiana tabacum: studied in [Masuda 2002, Antipova 2004, Hoeven 2016]; POR2 (Q8LSZ2), POR1 (Q8LSZ3) [Masuda 2004, Solymosi 2021]; cultivar Petit Havana [Talaat 2013]
Natural substrates and products in Nicotiana tabacum: protochlorophyllide + NADPH -> chlorophyllide + NADP+ (the expression of both isoforms, POR1 and POR2, is not negatively regulated by light and persists in matured green tissues. The expression of both genes appears to be regulated by a diurnal regulation) [Masuda 2002]; the inhibition of por gene expression by continous far red light is mediated by phytochrome A [Antipova 2004]; protochlorophyllide + NADPH + H+ -> chlorophyllide a + NADP+ [Hoeven 2016, Talaat 2013]; protochlorophyllide + NADPH + H+ -> chlorophyllide a + NADP+ (the enzyme (LPOR) catalyzes a photocatalytic reaction) [Solymosi 2021]
Substrates and products in Nicotiana tabacum: protochlorophyllide + NADPH -> chlorophyllide + NADP+ [Masuda 2002, Masuda 2004]
Cofactors in Nicotiana tabacum: NADPH [Masuda 2002, Masuda 2004, Hoeven 2016, Talaat 2013]; light-dependent enzyme. Enzyme (LPOR) activity is induced by light and is fully inhibited in the dark [Solymosi 2021]
Inhibitors (-) in Nicotiana tabacum: protochlorophyllide [Hoeven 2016]
Ki in Nicotiana tabacum: 0.00215 mM for protochlorophyllide (pH and temperature not specified in the publication) [Hoeven 2016]
KM in Nicotiana tabacum: 0.0043 mM for protochlorophyllide (pH and temperature not specified in the publication) [Hoeven 2016]; 0.0059 mM for NADPH (pH and temperature not specified in the publication) [Hoeven 2016]
kcat in Nicotiana tabacum: 0.017 s-1 for NADPH (pH and temperature not specified in the publication) [Hoeven 2016]
Function in Nicotiana tabacum: malfunction (RNAi based simultaneous silencing of all forms of light-dependent NADPH:protochlorophyllide oxidoreductase genes results in the accumulation of protochlorophyllide in tobacco) [Talaat 2013]
Localisation in Nicotiana tabacum: etioplast (the enzyme (LPOR) binds more strongly to etioplast inner membranes than to thylakoid membranes) [Solymosi 2021]; membrane (LPOR is an integral monotopic membrane protein which is permanently attached to one side of the plastid inner membrane. Tubuloreticular prolamellar body membrane, envelope membrane) [Solymosi 2021]; thylakoid (the enzyme (LPOR) binds more strongly to etioplast inner membranes than to thylakoid membranes) [Solymosi 2021]
Source tissue in Nicotiana tabacum: leaf (isoform POR1 and POR2 are active) [Masuda 2002]; photosynthetic active tissue [Masuda 2002]; seedling (POR1 is active in dark-grown seedlings) [Masuda 2002]; culture condition:dark-grown cell (high expression in, light-response during greening, expression in mature cells) [Masuda 2004]; culture condition:dark-grown cell (medium expression in, light-response during greening, expression in mature cells) [Masuda 2004]
Cloning in Nicotiana tabacum: expressed in Escherichia coli BL21(DE3) pLysS cells [Hoeven 2016]
Names used in Nicotiana tabacum: POR1 [Masuda 2002, Masuda 2004, Solymosi 2021]; POR2 [Masuda 2002, Masuda 2004, Solymosi 2021]; POR [Antipova 2004, Hoeven 2016]; light-driven enzyme protochlorophyllide oxidoreductase [Hoeven 2016]; NADPH:protochlorophyllide oxidoreductase [Talaat 2013, Solymosi 2021]; POR1 (isoform) [Talaat 2013]; POR2 (isoform) [Talaat 2013]; light-dependent NADPH:protochlorophyllide oxidoreductase [Solymosi 2021]; LPOR [Solymosi 2021]; NADPH:Pchlide oxidoreductase [Solymosi 2021]

Protein in Prochlorococcus marinus subsp. marinus str. CCMP1375: studied in [Broecker 2008b]
Substrates and products in Prochlorococcus marinus subsp. marinus str. CCMP1375: 8-ethyl-chlorophyll a + NADPH + H+ -> ? + NADP+ [Broecker 2008b]; 8-ethyl-chlorophyll b + NADPH + H+ -> ? + NADP+ [Broecker 2008b]; 8-vinyl-chlorophyll a + NADPH + H+ -> ? + NADP+ [Broecker 2008b]; 8-vinyl-chlorophyll b + NADPH + H+ -> ? + NADP+ [Broecker 2008b]; protochlorophyllide a + NADPH + H+ -> chlorophyllide a + NADP+ [Broecker 2008b]; protochlorophyllide b + NADPH + H+ -> chlorophyllide b + NADP+ [Broecker 2008b]; Zn-protopheophorbide a + NADPH + H+ -> ? + NADP+ (efficient substrate) [Broecker 2008b]
Cofactors in Prochlorococcus marinus subsp. marinus str. CCMP1375: 4Fe-4S center [Broecker 2008b]; NADPH [Broecker 2008b]
Activators (+) in Prochlorococcus marinus subsp. marinus str. CCMP1375: ATP (the enzyme uses ATP to drive the production of chlorophyllide a) [Broecker 2008b]
Subunits in Prochlorococcus marinus subsp. marinus str. CCMP1375: heterotetramer (2 * 46199 + 2 * 58729, purified ChlNB complex, deduced from amino acid sequence) [Broecker 2008b]; homodimer (2 * 32395, purified ChlL subunit, deduced from amino acid sequence) [Broecker 2008b]
Molecular weight in Prochlorococcus marinus subsp. marinus str. CCMP1375: 32395 Da (2 * 32395, purified ChlL subunit, deduced from amino acid sequence) [Broecker 2008b]; 46199 Da (2 * 46199 + 2 * 58729, purified ChlNB complex, deduced from amino acid sequence) [Broecker 2008b]; 58729 Da (2 * 46199 + 2 * 58729, purified ChlNB complex, deduced from amino acid sequence) [Broecker 2008b]; 60000 Da (purified ChlL subunit, gel filtration) [Broecker 2008b]; 210000 Da (purified ChlNB complex, gel filtration) [Broecker 2008b]
Cloning in Prochlorococcus marinus subsp. marinus str. CCMP1375: expressed in Escherichia coli [Broecker 2008b]
Purification in Prochlorococcus marinus subsp. marinus str. CCMP1375: glutathione Sepharose column chromatography [Broecker 2008b]
Names used in Prochlorococcus marinus subsp. marinus str. CCMP1375: dark operative protochlorophyllide oxidoreductase [Broecker 2008b]; DPOR (consists of the homodimeric protein complex ChlL2 and a heterotetrameric protein complex (ChlNB)2) [Broecker 2008b]; NADPH Pchlide oxidoreductase [Broecker 2008b]

Protein in Zea mays: studied in [Dehesh 1986b, Armstrong 1995, Hoeven 2016]; maize, corn L. cv. Apache [Selstam 2002]
Natural substrates and products in Zea mays: protochlorophyllide + NADPH -> chlorophyllide + NADP+ [Dehesh 1986b, Armstrong 1995, Selstam 2002]; protochlorophyllide + NADPH + H+ -> chlorophyllide a + NADP+ [Hoeven 2016]
Cofactors in Zea mays: NADPH [Selstam 2002, Hoeven 2016]
Inhibitors (-) in Zea mays: protochlorophyllide [Hoeven 2016]
Ki in Zea mays: 0.00322 mM for protochlorophyllide (pH and temperature not specified in the publication) [Hoeven 2016]
KM in Zea mays: 0.0013 mM for NADPH (pH and temperature not specified in the publication) [Hoeven 2016]; 0.0077 mM for protochlorophyllide (pH and temperature not specified in the publication) [Hoeven 2016]
kcat in Zea mays: 0.026 s-1 for NADPH (pH and temperature not specified in the publication) [Hoeven 2016]
Localisation in Zea mays: etioplast prolamellar body [Dehesh 1986b, Selstam 2002]; etioplast [Selstam 2002]; etioplast prolamellar body (contains two photochemically active forms of the enzyme: protochlorophyllide oxidoreductase POR-PChlide640 and POR-PChlide650. Resuspension of prolamellar bodies in media with a pH below 6.8 leads to a rapid conversuion of POR-PChlide650 to POR-PChlide 640 and a dramatic reorganization of the membrane system of the prolamellar body. The disappearence of POR-PChlide 650 and the reorganization of the prolamellar body are irreversible) [Selstam 2002]
Source tissue in Zea mays: leaf [Dehesh 1986b]; seedling [Dehesh 1986b, Armstrong 1995, Selstam 2002]
Cloning in Zea mays: expressed in Escherichia coli BL21(DE3) pLysS cells [Hoeven 2016]
Names used in Zea mays: POR-PChlide640 [Selstam 2002]; POR-PChlide650 [Selstam 2002]; protochlorophyllide oxidoreductase POR-PChlide640 [Selstam 2002]; protochlorophyllide oxidoreductase POR-PChlide650 [Selstam 2002]; light-driven enzyme protochlorophyllide oxidoreductase [Hoeven 2016]; POR [Hoeven 2016]

Protein in Synechocystis sp.: PCC6803 [Dahlin 1999, Heyes 2000, Heyes 2003a, Heyes 2003b]; por (Q59987) (PCC 6803, PCC 7942 and WH8102) [Masuda 2004]; strain PCC6803 [Heyes 2006b]; studied in [Heyes 2009b, Sytina 2009]
Reaction and mechanism in Synechocystis sp.: chlorophyllide a + NADP+ = protochlorophyllide + NADPH + H+ (catalytic mechanism suggested: protochlorophillide absorbs a photon, creating a transient charge separtaion across the C17-C18 double bond, which promotes ultrafast hydride transfer from the pro-S face of NADPH to the C17 of protochlorophillide. The resulting A696 charge transfer intermediate facilitates transfer of a proton to the C18 of protochlorophillide during the subsequent first dark reaction) [Heyes 2006b]
Natural substrates and products in Synechocystis sp.: protochlorophyllide + NADPH -> chlorophyllide + NADP+ [Dahlin 1999, Heyes 2000]; protochlorophyllide + NADPH -> chlorophyllide + NADP+ (key regulatory step in chlorophyll biosynthesis pathway) [Heyes 2003a]; protochlorophyllide + NADPH + H+ -> chlorophyllide + NADP+ (activation by light) [Heyes 2009b, Sytina 2009]
Substrates and products in Synechocystis sp.: protochlorophyllide + NADPH -> chlorophyllide + NADP+ (light-driven enzyme. The catalytic mechanism involves two additional steps, which do not require light) [Heyes 2003a]; protochlorophyllide + NADPH -> chlorophyllide + NADP+ (light-driven reaction initiated with a 50-fs laser pulse. Catalytic mechsism involves proton and hydride transfers, proceeds with time constants of 3 ps and 400 ps. Molecular motions occur on an ultrafast timescale) [Heyes 2003b]; protochlorophyllide a + NADPH + H+ -> chlorophyllide a + NADP+ [Masuda 2004]
Cofactors in Synechocystis sp.: NADPH [Heyes 2003a, Heyes 2003b, Masuda 2004, Heyes 2009b, Sytina 2009]
Inhibitors (-) in Synechocystis sp.: N-ethylmaleimide [Heyes 2000]
KM in Synechocystis sp.: 0.000012 mM for NADPH [Masuda 2004]; 0.0086 mM for protochlorophyllide a [Masuda 2004]; EPR and Stark spectroscopies analysis of enzyme reaction [Heyes 2006b]
Variants in Synechocystis sp.: Y189F (mutant, the putative proton donor, Tyr 189, is replaced by a phenylalanine residue) [Sytina 2009]
Cloning in Synechocystis sp.: cloned and overproduced in Escherichia coli with a hexahistidine tag at the N-terminus [Heyes 2000]; overexpression in Escherichia coli as a His6-tagged protein [Masuda 2004]
Purification in Synechocystis sp.: wild-type and recombinant pea enzyme, heterologously expressed in Escherichia coli [Heyes 2000]
Names used in Synechocystis sp.: POR [Heyes 2000, Heyes 2003a, Heyes 2003b, Heyes 2009b, Sytina 2009]; protochlorophyllide oxidoreductase [Heyes 2009b, Sytina 2009]

Protein in Oryza sativa: studied in [Masuda 2004, Sakuraba 2013a]; cultivar Kinmaze [Kwon 2017]
Natural substrates and products in Oryza sativa: protochlorophyllide + NADPH + H+ -> chlorophyllide a + NADP+ [Kwon 2017]
Substrates and products in Oryza sativa: protochlorophyllide + NADPH -> chlorophyllide + NADP+ [Masuda 2004]
Cofactors in Oryza sativa: NADPH [Masuda 2004, Kwon 2017]
Function in Oryza sativa: malfunction (map-based cloning of the faded green leaf (fgl) locus in Oryza sativa is performed, and reveals that fgl harbors a 1-bp deletion in the coding region of OsPORB, resulting in a frameshift mutation and premature translational termination. Mutant is complemented by OsPORB) [Sakuraba 2013a]; physiological function (OsPORA mainly functions in the early stages of leaf development) [Sakuraba 2013a]; physiological function (OsPORB is essential for maintaining light-dependent chlorophyll synthesis throughout leaf development, especially under high-light conditions) [Sakuraba 2013a]; physiological function (the enzyme is essential for chlorophyll synthesis) [Kwon 2017]
Expression in Oryza sativa: down-regulated (OsPORA is decreased dramatically in fully mature leaves) [Sakuraba 2013a]; OsPORB expression is regulated in a circadian rhythm in short-day conditions [Sakuraba 2013a]; up-regulated (OsPORA is expressed at high levels in developing leaves) [Sakuraba 2013a]; up-regulated (OsPORB expression is rapidly upregulated by high light treatment) [Sakuraba 2013a]
Source tissue in Oryza sativa: leaf [Sakuraba 2013a, Kwon 2017]
Names used in Oryza sativa: NADPH:protochlorophyllide oxidoreductase [Sakuraba 2013a]; OsPORA [Sakuraba 2013a]; OsPORB [Sakuraba 2013a]; POR [Sakuraba 2013a]; NADPH: protochlorophyllide oxidoreductase [Kwon 2017]; PORA (isoform) [Kwon 2017]; PORB (isoform) [Kwon 2017]

Protein in Pinus mugo: mountain pine [Armstrong 1995, Su 2001]; Q41203 [Masuda 2004]; studied in [Hoeven 2016]
Natural substrates and products in Pinus mugo: protochlorophyllide + NADPH -> chlorophyllide + NADP+ [Armstrong 1995, Su 2001]; protochlorophyllide + NADPH -> chlorophyllide + NADP+ (constitutive enzyme) [Masuda 2004]; protochlorophyllide + NADPH + H+ -> chlorophyllide a + NADP+ [Hoeven 2016]
Substrates and products in Pinus mugo: protochlorophyllide + NADPH -> chlorophyllide + NADP+ [Masuda 2004]
Cofactors in Pinus mugo: NADPH [Masuda 2004, Hoeven 2016]
Inhibitors (-) in Pinus mugo: protochlorophyllide [Hoeven 2016]
Ki in Pinus mugo: 0.0073 mM for protochlorophyllide (pH and temperature not specified in the publication) [Hoeven 2016]
KM in Pinus mugo: 0.0024 mM for protochlorophyllide (pH and temperature not specified in the publication) [Hoeven 2016]; 0.0098 mM for NADPH (pH and temperature not specified in the publication) [Hoeven 2016]
kcat in Pinus mugo: 0.02 s-1 for NADPH (pH and temperature not specified in the publication) [Hoeven 2016]
Source tissue in Pinus mugo: culture condition:dark-grown cell (high expression in dark-grown cell, constitutive enzyme) [Masuda 2004]; culture condition:dark-grown cell (high expression in dark-grown cell, no light-response during greening) [Masuda 2004]
Cloning in Pinus mugo: expressed in Escherichia coli BL21(DE3) pLysS cells [Hoeven 2016]
Names used in Pinus mugo: POR pPm1 [Masuda 2004]; POR pPm2 [Masuda 2004]; light-driven enzyme protochlorophyllide oxidoreductase [Hoeven 2016]; POR [Hoeven 2016]

Protein in Dinoroseobacter shibae: studied in [Kaschner 2014]; Dshi_4160 (A8LUF3) [Solymosi 2021, Vedalankar 2019]
Natural substrates and products in Dinoroseobacter shibae: protochlorophyllide + NADPH + H+ -> chlorophyllide a + NADP+ [Kaschner 2014]; protochlorophyllide + NADPH + H+ <=> chlorophyllide a + NADP+ [Vedalankar 2019]
Substrates and products in Dinoroseobacter shibae: protochlorophyllide + NADPH + H+ -> chlorophyllide a + NADP+ (the enzyme (LPOR) catalyzes a photocatalytic reaction) [Solymosi 2021]
Cofactors in Dinoroseobacter shibae: NADPH [Kaschner 2014, Vedalankar 2019]; light-dependent enzyme. Enzyme (LPOR) activity is induced by light and is fully inhibited in the dark [Solymosi 2021]; NADP+ [Vedalankar 2019]
Function in Dinoroseobacter shibae: evolution (DPOR (EC 1.3.7.7) and LPOR (EC 1.3.1.33) initially evolved in the ancestral prokaryotic genome perhaps at different times. DPOR originated in the anoxygenic environment of the Earth from nitrogenase-like enzyme of methanogenic archaea. Due to the transition from anoxygenic to oxygenic photosynthesis in the prokaryote, the DPOR was mostly inactivated in the daytime by photosynthetic O2 leading to the evolution of oxygen-insensitive LPOR that could function in the light. The primary endosymbiotic event transferred the DPOR and LPOR genes to the eukaryotic phototroph, the DPOR remained in the genome of the ancestor that turned into the plastid, whereas LPOR was transferred to the host nuclear genome. Despite the evolution of its nonhomologous isofunctional counterpart LPOR, the DPOR continues to be functional in both oxygenic and anoxygenic photosynthetic organisms. Thus, DPOR was not exactly replaced but supplemented with the LPOR. LPOR protein phylogeny further corroborates the horizontal gene transfer from cyanobacteria) [Vedalankar 2019]; metabolism (the nonhomologous enzymes, the light-independent protochlorophyllide reductase (DPOR, EC 1.3.7.7) and the light-dependent protochlorophyllide oxidoreductase (LPOR), catalyze the reduction of protochlorophyllide (Pchlide) to chlorophyllide (Chlide) in the penultimate step of biosynthesis of chlorophyll (Chl) required for photosynthetic light absorption and energy conversion. The two enzymes differ with respect to the requirement of light for catalysis and oxygen sensitivity. Stereospecific reduction of the D ring of Pchlide (protochlorophyllide) to Chlide (chlorophyllide) catalyzed by light-independent protochlorophyllide a reductase (DPOR) occurs in anoxygenic phototrophs and photosynthetic eukaryotes except most gnetophytes and all angiosperms. The reduction of the D ring Pchlide to Chlide is brought about by light-dependent protochlorophyllide oxidoreductase (LPOR) in light in oxygenic phototrophs. The reduction of Chlide a to Bchlide a in anoxygenic phototrophs is catalyzed by the stereospecific reduction of ring B by chlorophyllide a oxidoreductase (COR, EC 1.3.7.15). Both MV Pchlide and DV Pchlide are phototransformed to MV Chlide a and DV Chlide a, respectively, by light-dependent Pchlide oxidoreductase (LPOR) in oxygenic phototrophs. In the absence of light, anoxygenic photosynthetic bacteria and oxygen evolving phototrophs catalyze Pchlide reduction by the light-independent Pchlide oxidoreductase (DPOR). The DV Chlide a is immediately converted to MV Chlide a by DV reductase) [Vedalankar 2019]
Function in Dinoroseobacter shibae: a clear distinction of the DPOR and LPOR functions cannot be made as oxygen-sensitive DPOR, which is typically inactivated in the increased oxygen concentration, remains functional in Dinoroseobacter shibae. The TFT motif fragment from LPOR and BchL/ChlL is found to be absent from other SDR proteins and has no similarity with the Fe protein of nitrogenase NifH. The TFT motif is previously found to be present between the NAA motif,which is one of the NADPH binding sites, and the catalytic YxxxK motif. The mutation of conserved residues in TFT motif results in complete inhibition of the LPOR activity [Vedalankar 2019]; physiological function (the reduction of protochlorophyllide (Pchlide) to chlorophyllide (Chlide) a is of crucial importance in the chlorophyll biosynthetic pathway as this step regulates the synthesis of Chl by feedback control. Pchlide reduction takes place by two nonhomologous enzymes DPOR and LPOR which differ with respect to their requirement of light. LPOR evolved in an independent evolutionary event immediately after the GOE on earth. However, unlike DPOR, LPOR uses NADPH as the reductant for the reduction of the double bond of Pchlide in the presence of light and is insensitive to oxygen attack. Due to the functional convergence, the two Pchlide reducing enzymes may be referred as nonhomologous isofunctional enzymes, mechanism of reduction of Pchlide to Chlide in the absence or presence of light by DPOR or LPOR) [Vedalankar 2019]
Names used in Dinoroseobacter shibae: bchB [Kaschner 2014]; Light-dependent protochlorophyllide oxidoreductase [Kaschner 2014, Vedalankar 2019]; LPOR [Kaschner 2014, Solymosi 2021, Vedalankar 2019]; light-dependent NADPH:protochlorophyllide oxidoreductase [Solymosi 2021]; NADPH:Pchlide oxidoreductase [Solymosi 2021]; NADPH:protochlorophyllide oxidoreductase [Solymosi 2021]; protochlorophyllide reductase [Vedalankar 2019]

Protein in Chlorobaculum tepidum: strain ATCC 49652 [Broecker 2008a]
Natural substrates and products in Chlorobaculum tepidum: protochlorophyllide + reduced ferredoxin -> chlorophyllide + oxidized ferredoxin (ferredoxin is the natural electron donor) [Broecker 2008a]
Substrates and products in Chlorobaculum tepidum: protochlorophyllide + dithionite -> chlorophyllide + SO2 [Broecker 2008a]; protochlorophyllide + dithiothreitol -> chlorophyllide + oxidized dithiothreitol [Broecker 2008a]
Cofactors in Chlorobaculum tepidum: 4Fe-4S center [Broecker 2008a]; ATP [Broecker 2008a]
Inhibitors (-) in Chlorobaculum tepidum: cyanide [Broecker 2008a]
KM in Chlorobaculum tepidum: 0.0061 mM for protochlorophyllide (in 100 mM HEPES-NaOH (pH 7.5), 2 mM ATP, 5 mM MgCl2) [Broecker 2008a]; 0.0527 mM for Dithionite (in 100 mM HEPES-NaOH (pH 7.5), 2 mM ATP, 5 mM MgCl2) [Broecker 2008a]
Specific activity in Chlorobaculum tepidum: 0.00315 µmol/min/mg (in 100 mM HEPES-NaOH (pH 7.5), 2 mM ATP, 5 mM MgCl2) [Broecker 2008a]
Variants in Chlorobaculum tepidum: C103S (the BchN subunit variant shows 0.5% residual activity and is essentially inactive) [Broecker 2008a]; C21S (the BchN subunit variant shows 0.5% residual activity and is essentially inactive) [Broecker 2008a]; C46S (the BchN subunit variant shows 0.5% residual activity and is essentially inactive) [Broecker 2008a]
Cloning in Chlorobaculum tepidum: expressed in Escherichia coli BL21(DE3) Codon Plus RIL cells [Broecker 2008a]
Purification in Chlorobaculum tepidum: glutathione-Sepharose column chromatography [Broecker 2008a]
Names used in Chlorobaculum tepidum: dark-operative protochlorophyllide oxidoreductase [Broecker 2008a]; DPOR [Broecker 2008a]; light-independent (dark) Pchlide oxidoreductase [Broecker 2008a]

Protein in Phaseolus vulgaris: studied in [Beer 1981, Dehesh 1985, Chahdi 1998, Schoefs 2008]; runner bean, L., cultivar Streamline [Oliver 1981]
Natural substrates and products in Phaseolus vulgaris: protochlorophyllide + NADPH -> chlorophyllide + NADP+ [Beer 1981, Oliver 1981, Dehesh 1985, Chahdi 1998]
Substrates and products in Phaseolus vulgaris: protochlorophyllide a + NADPH + H+ -> chlorophyllide a + NADP+ [Schoefs 2008]
Cofactors in Phaseolus vulgaris: NADPH (no reaction with NADH) [Oliver 1981]; NADPH [Schoefs 2008]
Localisation in Phaseolus vulgaris: etioplast [Beer 1981, Oliver 1981, Dehesh 1985, Chahdi 1998]
Source tissue in Phaseolus vulgaris: leaf [Beer 1981, Dehesh 1985, Chahdi 1998, Schoefs 2008]
Subunits in Phaseolus vulgaris: dimer (2 * 45000, SDS-PAGE) [Beer 1981]
Molecular weight in Phaseolus vulgaris: 35000 Da [Beer 1981]; 45000 Da (2 * 45000, SDS-PAGE) [Beer 1981]; 100000 Da [Beer 1981]; 34000 Da (2 related peptides of 34000/35000) [Oliver 1981]; 35000 Da (2 related peptides of 34000/35000) [Oliver 1981]
Stability in Phaseolus vulgaris: active enzyme is protected by NADPH, protochlorophyllide and glycerol [Oliver 1981]
Names used in Phaseolus vulgaris: light-dependent NADPH: protochlorophyllide oxidoreductase [Schoefs 2008]; LPOR [Schoefs 2008]

Protein in Synechocystis sp. PCC 6803: studied in [Masuda 2009, Kopecna 2013]
Natural substrates and products in Synechocystis sp. PCC 6803: protochlorophyllide + NADPH + H+ -> chlorophyllide + NADP+ [Masuda 2009]; protochlorophyllide + NADPH + H+ -> chlorophyllide a + NADP+ [Kopecna 2013]
Cofactors in Synechocystis sp. PCC 6803: NADPH [Masuda 2009, Kopecna 2013]
KM in Synechocystis sp. PCC 6803: 0.0075 mM for NADPH [Masuda 2009]; 0.01083 mM for protochlorophyllide [Masuda 2009]
Function in Synechocystis sp. PCC 6803: malfunction (an enzyme-less mutant grows photoautotrophically in moderate light and contains a maximum of 20% of the wild type chlorophyll level) [Kopecna 2013]
pH optimum in Synechocystis sp. PCC 6803: 7.5 (activity assay) [Masuda 2009]
Temperature optimum in Synechocystis sp. PCC 6803: 23 °C (activity assay at room temperature) [Masuda 2009]
Cloning in Synechocystis sp. PCC 6803: expression in Escherichia coli cells [Masuda 2009]
Purification in Synechocystis sp. PCC 6803: using His-Bind resin [Masuda 2009]
Names used in Synechocystis sp. PCC 6803: POR [Masuda 2009]; protochlorophyllide oxidoreductase [Masuda 2009]; light-dependent NADPH:Pchlide oxidoreductase [Kopecna 2013]; light-dependent NADPH:protochlorophyllide oxidoreductase [Kopecna 2013]; LPOR [Kopecna 2013]

Protein in Phaeodactylum tricornutum: studied in [Hunsperger 2016]
Natural substrates and products in Phaeodactylum tricornutum: protochlorophyllide + NADPH + H+ -> chlorophyllide a + NADP+ [Hunsperger 2016]
Cofactors in Phaeodactylum tricornutum: NADPH [Hunsperger 2016]
Function in Phaeodactylum tricornutum: physiological function (isoform POR1 supports photoacclimation, whereas isoform POR2 is responsible for daily chlorophyll synthesis) [Hunsperger 2016]
Localisation in Phaeodactylum tricornutum: chloroplast (isoform POR1) [Hunsperger 2016]
Subunits in Phaeodactylum tricornutum: x * 42500, isoform POR1, SDS-PAGE [Hunsperger 2016]; x * 44000, isoform POR2, SDS-PAGE [Hunsperger 2016]; x * 47000, isoform POR1, calculated from amino acid sequence [Hunsperger 2016]; x * 61000, isoform POR2, calculated from amino acid sequence [Hunsperger 2016]
Molecular weight in Phaeodactylum tricornutum: 42500 Da [Hunsperger 2016]; 44000 Da [Hunsperger 2016]; 47000 Da [Hunsperger 2016]; 61000 Da [Hunsperger 2016]
Names used in Phaeodactylum tricornutum: Light-dependent protochlorophyllide oxidoreductase [Hunsperger 2016]; POR1 (isoform) [Hunsperger 2016]; POR2 (isoform) [Hunsperger 2016]

References:
[Beer 1981] Beer, N.S.; Griffiths, W.T. Purification of the enzyme NADPH: protochlorophyllide oxidoreductase (1981), Biochem. J., 195, 83-92.
[Oliver 1981] Oliver, R.P.; Griffiths, W.T. Covalent labelling of the NADPH: protochlorophyllide oxidoreductase from etioplast membranes with [3H]N-phenylmaleimide (1981), Biochem. J., 195, 93-101.
[Dehesh 1985] Dehesh, K.; Ryberg, M. The NADPH-protochlorophyllide oxidoreductase is the major protein constituent of prolamellar bodies in wheat (Triticum aestivum L.) (1985), Planta, 164, 396-399.
[Dehesh 1986b] Dehesh, K.; Van Cleve, B.; Ryberg, H.; Apel, K. Light-induced changes in the distribution of the 36000-Mr polypeptide of NADPH-protochlorophyllide oxidoreductase within different cellular compartments of barley (Hordeum vulgare L.) II. Lacalization by immunogold labelling in ultrathin sections (1986), Planta, 169, 172-183.
[Armstrong 1995] Armstrong, G.A.; Runge, S.; Frick, G.; Sperling, U.; Apel, K. Identification of NADPH:protochlorophyllide oxidoreductases A and B: a branched pathway for light-dependent chlorophyll biosynthesis in Arabidopsis thaliana (1995), Plant Physiol., 108, 1505-1517.
[Chahdi 1998] Chahdi, M.A.O.; Schoefs, B.; Franck, F. Isolation and characterization of photoactive complexes of NADPH:protochlorophyllide oxidoreductase from wheat (1998), Planta, 206, 673-680.
[Dahlin 1999] Dahlin, C.; Aronsson, H.; Wilks, H.M.; Lebedev, N.; Sundqvist, C.; Timko, M.P. The role of protein surface charge in catalytic activity and chloroplast membrane association of the pea NADPH: protochlorophyllide oxidoreductase (POR) as revealed by alanine scanning mutagenesis (1999), Plant Mol. Biol., 39, 309-323.
[Heyes 2000] Heyes, D.J.; Martin, G.E.M.; Reid, R.J.; Hunter, C.N.; Wilks, H.M. NADPH:protochlorophyllide oxidoreductase from Synechocystis: overexpression, purification and preliminary characterization (2000), FEBS Lett., 483, 47-51.
[Su 2001] Su, Q.; Frick, G.; Armstrong, G.; Apel, K. POR C of Arabidopsis thaliana: a third light- and NADPH-dependent protochlorophyllide oxidoreductase that is differentially regulated by light (2001), Plant Mol. Biol., 47, 805-813.
[Selstam 2002] Selstam, E.; Schelin, J.; Brain, T.; Williams, W.P. The effects of low pH on the properties of protochlorophyllide oxidoreductase and the organization of prolamellar bodies of maize (Zea mays) (2002), Eur. J. Biochem., 269, 2336-2346.
[Heyes 2003a] Heyes, D.J.; Ruban, A.V.; Hunter, C.N. Protochlorophyllide oxidoreductase: "dark" reactions of a light-driven enzyme (2003), Biochemistry, 42, 523-528.
[Heyes 2003b] Heyes, D.J.; Hunter, C.N.; van Stokkum, I.H.; van Grondelle, R.; Groot, M.L. Ultrafast enzymatic reaction dynamics in protochlorophyllide oxidoreductase (2003), Nat. Struct. Biol., 10, 491-492.
[Masuda 2002] Masuda, T.; Fusada, N.; Shiraishi, T.; Kuroda, H.; Awai, K.; Shimada, H.; Ohta, H.; Takamiya, K.i. Identification of two differentially regulated isoforms of protochlorophyllide oxidoreductase (POR) from tobacco revealed a wide variety of light- and development-dependent regulations of POR gene expression among angiosperms (2002), Photosynth. Res., 74, 165-172.
[Masuda 2004] Masuda, T.; Takamiya, K.i. Novel insights into the enzymology, regulation and physiological functions of light-dependent protochlorophyllide oxidoreductase in angiosperms (2004), Photosynth. Res., 81, 1-29.
[Antipova 2004] Antipova, T.V.; Gapeeva, T.A.; Volotovsky, I.D. Photoregulation of protochlorophyllide oxidoreductase and rubisco large subunit accumulation in phytochrome A-deficient transgenic tobacco plants (2004), Russ. J. Plant Physiol., 51, 152-155.
[Heyes 2006b] Heyes, D.J.; Heathcote, P.; Rigby, S.E.; Palacios, M.A.; van Grondelle, R.; Hunter, C.N. The first catalytic step of the light-driven enzyme protochlorophyllide oxidoreductase proceeds via a charge transfer complex (2006), J. Biol. Chem., 281, 26847-26853.
[Broecker 2008a] Broecker, M.J.; Virus, S.; Ganskow, S.; Heathcote, P.; Heinz, D.W.; Schubert, W.D.; Jahn, D.; Moser, J. ATP-driven reduction by dark-operative protochlorophyllide oxidoreductase from Chlorobium tepidum mechanistically resembles nitrogenase catalysis (2008), J. Biol. Chem., 283, 10559-10567.
[Broecker 2008b] Broecker, M.J.; Waetzlich, D.; Uliczka, F.; Virus, S.; Saggu, M.; Lendzian, F.; Scheer, H.; Ruediger, W.; Moser, J.; Jahn, D. Substrate recognition of nitrogenase-like dark operative protochlorophyllide oxidoreductase from Prochlorococcus marinus (2008), J. Biol. Chem., 283, 29873-29881.
[Schoefs 2008] Schoefs, B.; Franck, F. The photoenzymatic cycle of NADPH: protochlorophyllide oxidoreductase in primary bean leaves (Phaseolus vulgaris) during the first days of photoperiodic growth (2008), Photosynth. Res., 96, 15-26.
[Heyes 2009b] Heyes, D.J.; Scrutton, N.S. Conformational changes in the catalytic cycle of protochlorophyllide oxidoreductase: what lessons can be learnt from dihydrofolate reductase? (2009), Biochem. Soc. Trans., 37, 354-357.
[Sytina 2009] Sytina, O.A.; Heyes, D.J.; Hunter, C.N.; Groot, M.L. Ultrafast catalytic processes and conformational changes in the light-driven enzyme protochlorophyllide oxidoreductase (POR) (2009), Biochem. Soc. Trans., 37, 387-391.
[Masuda 2009] Masuda, S.; Ikeda, R.; Masuda, T.; Hashimoto, H.; Tsuchiya, T.; Kojima, H.; Nomata, J.; Fujita, Y.; Mimuro, M.; Ohta, H.; Takamiya, K. Prolamellar bodies formed by cyanobacterial protochlorophyllide oxidoreductase in Arabidopsis (2009), Plant J., 58, 952-960.
[Sakuraba 2013a] Sakuraba, Y.; Rahman, M.L.; Cho, S.H.; Kim, Y.S.; Koh, H.J.; Yoo, S.C.; Paek, N.C. The rice faded green leaf locus encodes protochlorophyllide oxidoreductaseB and is essential for chlorophyll synthesis under high light conditions (2013), Plant J., 74, 122-133.
[Kopecna 2013] Kopecna, J.; Sobotka, R.; Komenda, J. Inhibition of chlorophyll biosynthesis at the protochlorophyllide reduction step results in the parallel depletion of photosystem I and photosystem II in the cyanobacterium Synechocystis PCC 6803 (2013), Planta, 237, 497-508.
[Hoeven 2016] Hoeven, R.; Hardman, S.J.; Heyes, D.J.; Scrutton, N.S. Cross-species analysis of protein dynamics associated with hydride and proton transfer in the catalytic cycle of the light-driven enzyme protochlorophyllide oxidoreductase (2016), Biochemistry, 55, 903-913.
[Kaschner 2014] Kaschner, M.; Loeschcke, A.; Krause, J.; Minh, B.Q.; Heck, A.; Endres, S.; Svensson, V.; Wirtz, A.; von Haeseler, A.; Jaeger, K.E.; Drepper, T.; Krauss, U. Discovery of the first light-dependent protochlorophyllide oxidoreductase in anoxygenic phototrophic bacteria (2014), Mol. Microbiol., 93, 1066-1078.
[Talaat 2013] Talaat, N.B. RNAi based simultaneous silencing of all forms of light-dependent NADPH:protochlorophyllide oxidoreductase genes result in the accumulation of protochlorophyllide in tobacco (Nicotiana tabacum) (2013), Plant Physiol. Biochem., 71, 31-36.
[Hunsperger 2016] Hunsperger, H.; Ford, C.; Miller, J.; Cattolico, R. Differential regulation of duplicate light-dependent protochlorophyllide oxidoreductases in the diatom Phaeodactylum tricornutum (2016), PLoS ONE, 11, e0158614.
[Kwon 2017] Kwon, C.T.; Kim, S.H.; Song, G.; Kim, D.; Paek, N.C. Two NADPH: protochlorophyllide oxidoreductase (POR) isoforms play distinct roles in environmental adaptation in rice (2017), Rice (N.Y.), 10, 1-1.
[Solymosi 2021] Solymosi, K.; Mysliwa-Kurdziel, B. The role of membranes and lipid-protein interactions in the Mg-branch of tetrapyrrole biosynthesis (2021), Front. Plant Sci., 12, 663309 .
[Vedalankar 2019] Vedalankar, P.; Tripathy, B. Evolution of light-independent protochlorophyllide oxidoreductase (2019), Protoplasma, 256, 293-312 .